rhto: Reactions with no subsystem (part 18 of 20)
Organism: Rhodotorula toruloides
2946 reactions and 324 genes.

2528. cardiolipin (1-18:1, 2-16:1, 3-16:1, 4-16:1) SLIME rxn (t_1558)
   cardiolipin (1-18:1, 2-16:1, 3-16:1, 4-16:1) [mitochondrial membrane] => 1.3738 cardiolipin backbone [mitochondrial membrane] + 0.7632 C16:1 chain [cytoplasm] + 0.28246 C18:1 chain [cytoplasm]

2529. cardiolipin (1-18:1, 2-16:1, 3-18:0, 4-16:1) SLIME rxn (t_1559)
   cardiolipin (1-18:1, 2-16:1, 3-18:0, 4-16:1) [mitochondrial membrane] => 1.4039 cardiolipin backbone [mitochondrial membrane] + 0.5088 C16:1 chain [cytoplasm] + 0.28448 C18:0 chain [cytoplasm] + 0.28246 C18:1 chain [cytoplasm]

2530. cardiolipin (1-18:1, 2-16:1, 3-18:1, 4-16:1) SLIME rxn (t_1560)
   cardiolipin (1-18:1, 2-16:1, 3-18:1, 4-16:1) [mitochondrial membrane] => 1.4019 cardiolipin backbone [mitochondrial membrane] + 0.5088 C16:1 chain [cytoplasm] + 0.56492 C18:1 chain [cytoplasm]

2531. cardiolipin (1-18:1, 2-16:1, 3-16:0, 4-18:1) SLIME rxn (t_1561)
   cardiolipin (1-18:1, 2-16:1, 3-16:0, 4-18:1) [mitochondrial membrane] => 1.4039 cardiolipin backbone [mitochondrial membrane] + 0.25642 C16:0 chain [cytoplasm] + 0.2544 C16:1 chain [cytoplasm] + 0.56492 C18:1 chain [cytoplasm]

2532. cardiolipin (1-18:1, 2-16:1, 3-16:1, 4-18:1) SLIME rxn (t_1562)
   cardiolipin (1-18:1, 2-16:1, 3-16:1, 4-18:1) [mitochondrial membrane] => 1.4019 cardiolipin backbone [mitochondrial membrane] + 0.5088 C16:1 chain [cytoplasm] + 0.56492 C18:1 chain [cytoplasm]

2533. cardiolipin (1-16:0, 2-18:1, 3-16:1, 4-16:1) SLIME rxn (t_1563)
   cardiolipin (1-16:0, 2-18:1, 3-16:1, 4-16:1) [mitochondrial membrane] => 1.3758 cardiolipin backbone [mitochondrial membrane] + 0.25642 C16:0 chain [cytoplasm] + 0.5088 C16:1 chain [cytoplasm] + 0.28246 C18:1 chain [cytoplasm]

2534. cardiolipin (1-16:0, 2-18:1, 3-18:1, 4-16:1) SLIME rxn (t_1564)
   cardiolipin (1-16:0, 2-18:1, 3-18:1, 4-16:1) [mitochondrial membrane] => 1.4039 cardiolipin backbone [mitochondrial membrane] + 0.25642 C16:0 chain [cytoplasm] + 0.2544 C16:1 chain [cytoplasm] + 0.56492 C18:1 chain [cytoplasm]

2535. cardiolipin (1-16:0, 2-18:1, 3-16:1, 4-18:1) SLIME rxn (t_1565)
   cardiolipin (1-16:0, 2-18:1, 3-16:1, 4-18:1) [mitochondrial membrane] => 1.4039 cardiolipin backbone [mitochondrial membrane] + 0.25642 C16:0 chain [cytoplasm] + 0.2544 C16:1 chain [cytoplasm] + 0.56492 C18:1 chain [cytoplasm]

2536. cardiolipin (1-16:1, 2-18:1, 3-16:0, 4-16:1) SLIME rxn (t_1566)
   cardiolipin (1-16:1, 2-18:1, 3-16:0, 4-16:1) [mitochondrial membrane] => 1.3758 cardiolipin backbone [mitochondrial membrane] + 0.25642 C16:0 chain [cytoplasm] + 0.5088 C16:1 chain [cytoplasm] + 0.28246 C18:1 chain [cytoplasm]

2537. cardiolipin (1-16:1, 2-18:1, 3-16:1, 4-16:1) SLIME rxn (t_1567)
   cardiolipin (1-16:1, 2-18:1, 3-16:1, 4-16:1) [mitochondrial membrane] => 1.3738 cardiolipin backbone [mitochondrial membrane] + 0.7632 C16:1 chain [cytoplasm] + 0.28246 C18:1 chain [cytoplasm]

2538. cardiolipin (1-16:1, 2-18:1, 3-18:0, 4-16:1) SLIME rxn (t_1568)
   cardiolipin (1-16:1, 2-18:1, 3-18:0, 4-16:1) [mitochondrial membrane] => 1.4039 cardiolipin backbone [mitochondrial membrane] + 0.5088 C16:1 chain [cytoplasm] + 0.28448 C18:0 chain [cytoplasm] + 0.28246 C18:1 chain [cytoplasm]

2539. cardiolipin (1-16:1, 2-18:1, 3-18:1, 4-16:1) SLIME rxn (t_1569)
   cardiolipin (1-16:1, 2-18:1, 3-18:1, 4-16:1) [mitochondrial membrane] => 1.4019 cardiolipin backbone [mitochondrial membrane] + 0.5088 C16:1 chain [cytoplasm] + 0.56492 C18:1 chain [cytoplasm]

2540. cardiolipin (1-16:1, 2-18:1, 3-16:0, 4-18:1) SLIME rxn (t_1570)
   cardiolipin (1-16:1, 2-18:1, 3-16:0, 4-18:1) [mitochondrial membrane] => 1.4039 cardiolipin backbone [mitochondrial membrane] + 0.25642 C16:0 chain [cytoplasm] + 0.2544 C16:1 chain [cytoplasm] + 0.56492 C18:1 chain [cytoplasm]

2541. cardiolipin (1-16:1, 2-18:1, 3-16:1, 4-18:1) SLIME rxn (t_1571)
   cardiolipin (1-16:1, 2-18:1, 3-16:1, 4-18:1) [mitochondrial membrane] => 1.4019 cardiolipin backbone [mitochondrial membrane] + 0.5088 C16:1 chain [cytoplasm] + 0.56492 C18:1 chain [cytoplasm]

2542. cardiolipin (1-18:1, 2-18:1, 3-16:0, 4-16:1) SLIME rxn (t_1572)
   cardiolipin (1-18:1, 2-18:1, 3-16:0, 4-16:1) [mitochondrial membrane] => 1.4039 cardiolipin backbone [mitochondrial membrane] + 0.25642 C16:0 chain [cytoplasm] + 0.2544 C16:1 chain [cytoplasm] + 0.56492 C18:1 chain [cytoplasm]

2543. cardiolipin (1-18:1, 2-18:1, 3-16:1, 4-16:1) SLIME rxn (t_1573)
   cardiolipin (1-18:1, 2-18:1, 3-16:1, 4-16:1) [mitochondrial membrane] => 1.4019 cardiolipin backbone [mitochondrial membrane] + 0.5088 C16:1 chain [cytoplasm] + 0.56492 C18:1 chain [cytoplasm]

2544. cardiolipin (1-18:1, 2-18:1, 3-18:0, 4-16:1) SLIME rxn (t_1574)
   cardiolipin (1-18:1, 2-18:1, 3-18:0, 4-16:1) [mitochondrial membrane] => 1.4319 cardiolipin backbone [mitochondrial membrane] + 0.2544 C16:1 chain [cytoplasm] + 0.28448 C18:0 chain [cytoplasm] + 0.56492 C18:1 chain [cytoplasm]

2545. cardiolipin (1-18:1, 2-18:1, 3-18:1, 4-16:1) SLIME rxn (t_1575)
   cardiolipin (1-18:1, 2-18:1, 3-18:1, 4-16:1) [mitochondrial membrane] => 1.4299 cardiolipin backbone [mitochondrial membrane] + 0.2544 C16:1 chain [cytoplasm] + 0.84738 C18:1 chain [cytoplasm]

2546. cardiolipin (1-18:1, 2-18:1, 3-16:1, 4-18:1) SLIME rxn (t_1577)
   cardiolipin (1-18:1, 2-18:1, 3-16:1, 4-18:1) [mitochondrial membrane] => 1.4299 cardiolipin backbone [mitochondrial membrane] + 0.2544 C16:1 chain [cytoplasm] + 0.84738 C18:1 chain [cytoplasm]

2547. cardiolipin (1-16:0, 2-16:1, 3-18:1, 4-18:1) SLIME rxn (t_1578)
   cardiolipin (1-16:0, 2-16:1, 3-18:1, 4-18:1) [mitochondrial membrane] => 1.4039 cardiolipin backbone [mitochondrial membrane] + 0.25642 C16:0 chain [cytoplasm] + 0.2544 C16:1 chain [cytoplasm] + 0.56492 C18:1 chain [cytoplasm]

2548. cardiolipin (1-16:1, 2-16:1, 3-18:1, 4-18:1) SLIME rxn (t_1579)
   cardiolipin (1-16:1, 2-16:1, 3-18:1, 4-18:1) [mitochondrial membrane] => 1.4019 cardiolipin backbone [mitochondrial membrane] + 0.5088 C16:1 chain [cytoplasm] + 0.56492 C18:1 chain [cytoplasm]

2549. cardiolipin (1-18:0, 2-16:1, 3-18:1, 4-18:1) SLIME rxn (t_1580)
   cardiolipin (1-18:0, 2-16:1, 3-18:1, 4-18:1) [mitochondrial membrane] => 1.4319 cardiolipin backbone [mitochondrial membrane] + 0.2544 C16:1 chain [cytoplasm] + 0.28448 C18:0 chain [cytoplasm] + 0.56492 C18:1 chain [cytoplasm]

2550. cardiolipin (1-18:1, 2-16:1, 3-18:1, 4-18:1) SLIME rxn (t_1581)
   cardiolipin (1-18:1, 2-16:1, 3-18:1, 4-18:1) [mitochondrial membrane] => 1.4299 cardiolipin backbone [mitochondrial membrane] + 0.2544 C16:1 chain [cytoplasm] + 0.84738 C18:1 chain [cytoplasm]

2551. cardiolipin (1-16:0, 2-18:1, 3-18:1, 4-18:1) SLIME rxn (t_1582)
   cardiolipin (1-16:0, 2-18:1, 3-18:1, 4-18:1) [mitochondrial membrane] => 1.4319 cardiolipin backbone [mitochondrial membrane] + 0.25642 C16:0 chain [cytoplasm] + 0.84738 C18:1 chain [cytoplasm]

2552. cardiolipin (1-16:1, 2-18:1, 3-18:1, 4-18:1) SLIME rxn (t_1583)
   cardiolipin (1-16:1, 2-18:1, 3-18:1, 4-18:1) [mitochondrial membrane] => 1.4299 cardiolipin backbone [mitochondrial membrane] + 0.2544 C16:1 chain [cytoplasm] + 0.84738 C18:1 chain [cytoplasm]

2553. cardiolipin (1-16:0, 2-16:1, 3-16:0, 4-16:1) SLIME rxn (t_1584)
   cardiolipin (1-16:0, 2-16:1, 3-16:0, 4-16:1) [mitochondrial membrane] => 1.3498 cardiolipin backbone [mitochondrial membrane] + 0.51284 C16:0 chain [cytoplasm] + 0.5088 C16:1 chain [cytoplasm]

2554. cardiolipin (1-16:0, 2-16:1, 3-18:0, 4-16:1) SLIME rxn (t_1585)
   cardiolipin (1-16:0, 2-16:1, 3-18:0, 4-16:1) [mitochondrial membrane] => 1.3778 cardiolipin backbone [mitochondrial membrane] + 0.25642 C16:0 chain [cytoplasm] + 0.5088 C16:1 chain [cytoplasm] + 0.28448 C18:0 chain [cytoplasm]

2555. cardiolipin (1-16:0, 2-16:1, 3-16:0, 4-18:1) SLIME rxn (t_1586)
   cardiolipin (1-16:0, 2-16:1, 3-16:0, 4-18:1) [mitochondrial membrane] => 1.3778 cardiolipin backbone [mitochondrial membrane] + 0.51284 C16:0 chain [cytoplasm] + 0.2544 C16:1 chain [cytoplasm] + 0.28246 C18:1 chain [cytoplasm]

2556. cardiolipin (1-18:0, 2-16:1, 3-16:0, 4-16:1) SLIME rxn (t_1587)
   cardiolipin (1-18:0, 2-16:1, 3-16:0, 4-16:1) [mitochondrial membrane] => 1.3778 cardiolipin backbone [mitochondrial membrane] + 0.25642 C16:0 chain [cytoplasm] + 0.5088 C16:1 chain [cytoplasm] + 0.28448 C18:0 chain [cytoplasm]

2557. cardiolipin (1-18:0, 2-16:1, 3-18:0, 4-16:1) SLIME rxn (t_1588)
   cardiolipin (1-18:0, 2-16:1, 3-18:0, 4-16:1) [mitochondrial membrane] => 1.4059 cardiolipin backbone [mitochondrial membrane] + 0.5088 C16:1 chain [cytoplasm] + 0.56896 C18:0 chain [cytoplasm]

2558. cardiolipin (1-18:0, 2-16:1, 3-16:0, 4-18:1) SLIME rxn (t_1589)
   cardiolipin (1-18:0, 2-16:1, 3-16:0, 4-18:1) [mitochondrial membrane] => 1.4059 cardiolipin backbone [mitochondrial membrane] + 0.25642 C16:0 chain [cytoplasm] + 0.2544 C16:1 chain [cytoplasm] + 0.28448 C18:0 chain [cytoplasm] + 0.28246 C18:1 chain [cytoplasm]

2559. cardiolipin (1-16:0, 2-18:1, 3-16:0, 4-16:1) SLIME rxn (t_1590)
   cardiolipin (1-16:0, 2-18:1, 3-16:0, 4-16:1) [mitochondrial membrane] => 1.3778 cardiolipin backbone [mitochondrial membrane] + 0.51284 C16:0 chain [cytoplasm] + 0.2544 C16:1 chain [cytoplasm] + 0.28246 C18:1 chain [cytoplasm]

2560. cardiolipin (1-16:0, 2-18:1, 3-18:0, 4-16:1) SLIME rxn (t_1591)
   cardiolipin (1-16:0, 2-18:1, 3-18:0, 4-16:1) [mitochondrial membrane] => 1.4059 cardiolipin backbone [mitochondrial membrane] + 0.25642 C16:0 chain [cytoplasm] + 0.2544 C16:1 chain [cytoplasm] + 0.28448 C18:0 chain [cytoplasm] + 0.28246 C18:1 chain [cytoplasm]

2561. 1-monoglyceride (16:1) SLIME rxn (t_1644)
   1-monoglyceride (16:1) [lipid particle] => 0.32848 1-monoglyceride backbone [lipid particle] + 0.2544 C16:1 chain [cytoplasm]

2562. linoleate SLIME rxn (t_1672)
   linoleate => 0.28044 C18:2 chain + 0.28145 fatty acid backbone  (cytoplasm)

2563. linolenate SLIME rxn (t_1678)
   linolenate => 0.27843 C18:3 chain + 0.27944 fatty acid backbone  (cytoplasm)

2564. putrescine excretion (r_1250)
   putrescine [cytoplasm] => putrescine [extracellular]
   Genes: RHTO_05974
   Note: Identified from homology, manual curation Closed in the default model.

2565. putrescine transport (r_1251)
   H+ [cytoplasm] + putrescine [extracellular] <=> H+ [extracellular] + putrescine [cytoplasm]
   Genes: RHTO_00516 or RHTO_02184 or RHTO_06157 or RHTO_07644
   Note: Included by getModelFromHomology

2566. putrescine transport (r_1252)
   H+ [vacuole] + putrescine [cytoplasm] <=> H+ [cytoplasm] + putrescine [vacuole]
   Genes: RHTO_00516 or RHTO_02184 or RHTO_06157 or RHTO_07644
   Note: Included by getModelFromHomology

2567. phosphatidylinositol 4-kinase (1-18:2, 2-18:1), cell envelope (t_0637)
   1-phosphatidyl-1D-myo-inositol (1-18:2, 2-18:1) + ATP => 1-phosphatidyl-1D-myo-inositol 4-phosphate (1-18:2, 2-18:1) + H+ + ADP  (cell envelope)
   Genes: RHTO_02338 or RHTO_02780 or RHTO_03971

2568. PI 4-P 5-kinase (1-18:2, 2-18:1), cell envelope (t_0682)
   1-phosphatidyl-1D-myo-inositol 4-phosphate (1-18:2, 2-18:1) + ATP => 1-phosphatidyl-1D-myo-inositol 4,5-bisphosphate (1-18:2, 2-18:1) + H+ + ADP  (cell envelope)
   Genes: RHTO_00646

2569. PI 4,5-P2 phosphatase (1-18:2, 2-18:1), cell envelope (t_0975)
   1-phosphatidyl-1D-myo-inositol 4,5-bisphosphate (1-18:2, 2-18:1) + H2O => 1-phosphatidyl-1D-myo-inositol 4-phosphate (1-18:2, 2-18:1) + phosphate  (cell envelope)
   Genes: RHTO_02964

2570. PI 4-P phosphatase (1-18:2, 2-18:1), cell envelope (t_0912)
   1-phosphatidyl-1D-myo-inositol 4-phosphate (1-18:2, 2-18:1) + H2O => 1-phosphatidyl-1D-myo-inositol (1-18:2, 2-18:1) + phosphate  (cell envelope)
   Genes: RHTO_02964

2571. PI phospholipase B (1-18:2, 2-18:1), cell envelope (t_0838)
   1-phosphatidyl-1D-myo-inositol (1-18:2, 2-18:1) + H2O => 1-acylglycerophosphoinositol (18:2) + H+ + oleate  (cell envelope)
   Genes: RHTO_04785

2572. LPI phospholipase B (18:2), cell envelope (t_0847)
   1-acylglycerophosphoinositol (18:2) + H2O => linoleate + sn-glycero-3-phosphoinositol + H+  (cell envelope)
   Genes: RHTO_04785

2573. 1-phosphatidyl-1D-myo-inositol (1-18:2, 2-18:1) transport, ER membrane-cell envelope (t_1343)
   1-phosphatidyl-1D-myo-inositol (1-18:2, 2-18:1) [endoplasmic reticulum membrane] <=> 1-phosphatidyl-1D-myo-inositol (1-18:2, 2-18:1) [cell envelope]

2574. 1-phosphatidyl-1D-myo-inositol 4-phosphate (1-18:2, 2-18:1) transport, cell envelope-cytoplasm (t_1112)
   1-phosphatidyl-1D-myo-inositol 4-phosphate (1-18:2, 2-18:1) [cell envelope] <=> 1-phosphatidyl-1D-myo-inositol 4-phosphate (1-18:2, 2-18:1) [cytoplasm]

2575. PI 4-P phosphatase (1-18:2, 2-18:1), cytoplasm (t_0921)
   1-phosphatidyl-1D-myo-inositol 4-phosphate (1-18:2, 2-18:1) + H2O => 1-phosphatidyl-1D-myo-inositol (1-18:2, 2-18:1) + phosphate  (cytoplasm)
   Genes: RHTO_02964

2576. 1-phosphatidyl-1D-myo-inositol (1-18:2, 2-18:1) transport, cytoplasm-ER membrane (t_1085)
   1-phosphatidyl-1D-myo-inositol (1-18:2, 2-18:1) [cytoplasm] <=> 1-phosphatidyl-1D-myo-inositol (1-18:2, 2-18:1) [endoplasmic reticulum membrane]

2577. 1-phosphatidyl-1D-myo-inositol (1-18:2, 2-18:1) transport, ER membrane-Golgi membrane (t_1271)
   1-phosphatidyl-1D-myo-inositol (1-18:2, 2-18:1) [endoplasmic reticulum membrane] <=> 1-phosphatidyl-1D-myo-inositol (1-18:2, 2-18:1) [Golgi membrane]

2578. phosphatidylinositol 4-kinase (1-18:2, 2-18:1), Golgi membrane (t_0655)
   1-phosphatidyl-1D-myo-inositol (1-18:2, 2-18:1) + ATP => 1-phosphatidyl-1D-myo-inositol 4-phosphate (1-18:2, 2-18:1) + H+ + ADP  (Golgi membrane)
   Genes: (RHTO_04987 and RHTO_02780) or RHTO_03971

2579. PI 4-P phosphatase (1-18:2, 2-18:1), Golgi membrane (t_0939)
   1-phosphatidyl-1D-myo-inositol 4-phosphate (1-18:2, 2-18:1) + H2O => 1-phosphatidyl-1D-myo-inositol (1-18:2, 2-18:1) + phosphate  (Golgi membrane)
   Genes: RHTO_03093 or RHTO_06596

2580. 1-phosphatidyl-1D-myo-inositol (1-18:2, 2-18:1) transport, ER membrane-vacuolar membrane (t_1307)
   1-phosphatidyl-1D-myo-inositol (1-18:2, 2-18:1) [endoplasmic reticulum membrane] <=> 1-phosphatidyl-1D-myo-inositol (1-18:2, 2-18:1) [vacuolar membrane]

2581. phosphatidylinositol 4-kinase (1-18:2, 2-18:1), vacuolar membrane (t_0646)
   1-phosphatidyl-1D-myo-inositol (1-18:2, 2-18:1) + ATP => 1-phosphatidyl-1D-myo-inositol 4-phosphate (1-18:2, 2-18:1) + H+ + ADP  (vacuolar membrane)
   Genes: RHTO_02338

2582. 1-phosphatidyl-1D-myo-inositol (1-18:2, 2-18:1) transport, ER membrane-nucleus (t_1406)
   1-phosphatidyl-1D-myo-inositol (1-18:2, 2-18:1) [endoplasmic reticulum membrane] <=> 1-phosphatidyl-1D-myo-inositol (1-18:2, 2-18:1) [nucleus]

2583. phosphatidylinositol 4-kinase (1-18:2, 2-18:1), nucleus (t_0664)
   1-phosphatidyl-1D-myo-inositol (1-18:2, 2-18:1) + ATP => 1-phosphatidyl-1D-myo-inositol 4-phosphate (1-18:2, 2-18:1) + ADP + H+  (nucleus)
   Genes: RHTO_02780 or RHTO_03971

2584. PI 4-P 5-kinase (1-18:2, 2-18:1), nucleus (t_0673)
   1-phosphatidyl-1D-myo-inositol 4-phosphate (1-18:2, 2-18:1) + ATP => 1-phosphatidyl-1D-myo-inositol 4,5-bisphosphate (1-18:2, 2-18:1) + ADP + H+  (nucleus)
   Genes: RHTO_00646

2585. PI 4,5-P2 phospholipase C (1-18:2, 2-18:1), nucleus (t_0858)
   1-phosphatidyl-1D-myo-inositol 4,5-bisphosphate (1-18:2, 2-18:1) + H2O => diglyceride (1-18:2, 2-18:1) + 1D-myo-inositol 1,4,5-trisphosphate + H+  (nucleus)
   Genes: RHTO_03876

2586. 1-phosphatidyl-1D-myo-inositol 4,5-bisphosphate (1-18:2, 2-18:1) transport, nucleus-cytoplasm (t_1121)
   1-phosphatidyl-1D-myo-inositol 4,5-bisphosphate (1-18:2, 2-18:1) [nucleus] <=> 1-phosphatidyl-1D-myo-inositol 4,5-bisphosphate (1-18:2, 2-18:1) [cytoplasm]

2587. PI 4,5-P2 phospholipase C (1-18:2, 2-18:1), cytoplasm (t_0849)
   1-phosphatidyl-1D-myo-inositol 4,5-bisphosphate (1-18:2, 2-18:1) + H2O => diglyceride (1-18:2, 2-18:1) + H+ + 1D-myo-inositol 1,4,5-trisphosphate  (cytoplasm)
   Genes: RHTO_03876

2588. PI 4,5-P2 phosphatase (1-18:2, 2-18:1), cytoplasm (t_0984)
   1-phosphatidyl-1D-myo-inositol 4,5-bisphosphate (1-18:2, 2-18:1) + H2O => 1-phosphatidyl-1D-myo-inositol 4-phosphate (1-18:2, 2-18:1) + phosphate  (cytoplasm)
   Genes: RHTO_02964

2589. 1-phosphatidyl-1D-myo-inositol 4-phosphate (1-18:2, 2-18:1) SLIME rxn (t_1531)
   1-phosphatidyl-1D-myo-inositol 4-phosphate (1-18:2, 2-18:1) => 0.28044 C18:2 chain + 0.86108 1-phosphatidyl-1D-myo-inositol backbone + 0.28246 C18:1 chain  (cytoplasm)

2590. 1-phosphatidyl-1D-myo-inositol 4,5-bisphosphate (1-18:2, 2-18:1) transport, cell envelope-cytoplasm (t_1103)
   1-phosphatidyl-1D-myo-inositol 4,5-bisphosphate (1-18:2, 2-18:1) [cell envelope] <=> 1-phosphatidyl-1D-myo-inositol 4,5-bisphosphate (1-18:2, 2-18:1) [cytoplasm]

2591. 1-phosphatidyl-1D-myo-inositol 4,5-bisphosphate (1-18:2, 2-18:1) SLIME rxn (t_1504)
   1-phosphatidyl-1D-myo-inositol 4,5-bisphosphate (1-18:2, 2-18:1) => 0.28044 C18:2 chain + 0.86108 1-phosphatidyl-1D-myo-inositol backbone + 0.28246 C18:1 chain  (cytoplasm)

2592. 1-phosphatidyl-1D-myo-inositol (1-18:2, 2-18:1) SLIME rxn (t_1513)
   1-phosphatidyl-1D-myo-inositol (1-18:2, 2-18:1) => 0.28044 C18:2 chain + 0.86108 1-phosphatidyl-1D-myo-inositol backbone + 0.28246 C18:1 chain  (cytoplasm)

2593. 1-phosphatidyl-1D-myo-inositol 4-phosphate (1-18:2, 2-18:1) transport, cell envelope-ER membrane (t_1388)
   1-phosphatidyl-1D-myo-inositol 4-phosphate (1-18:2, 2-18:1) [cell envelope] <=> 1-phosphatidyl-1D-myo-inositol 4-phosphate (1-18:2, 2-18:1) [endoplasmic reticulum membrane]

2594. PI 4-P phosphatase (1-18:2, 2-18:1), ER membrane (t_0930)
   1-phosphatidyl-1D-myo-inositol 4-phosphate (1-18:2, 2-18:1) + H2O => 1-phosphatidyl-1D-myo-inositol (1-18:2, 2-18:1) + phosphate  (endoplasmic reticulum membrane)
   Genes: RHTO_03093 or RHTO_06596

2595. 1-phosphatidyl-1D-myo-inositol 4,5-bisphosphate (1-18:2, 2-18:1) transport, cell envelope-ER membrane (t_1397)
   1-phosphatidyl-1D-myo-inositol 4,5-bisphosphate (1-18:2, 2-18:1) [cell envelope] <=> 1-phosphatidyl-1D-myo-inositol 4,5-bisphosphate (1-18:2, 2-18:1) [endoplasmic reticulum membrane]

2596. phosphatidylinositol 4-kinase (1-18:3, 2-18:1), cell envelope (t_0638)
   1-phosphatidyl-1D-myo-inositol (1-18:3, 2-18:1) + ATP => 1-phosphatidyl-1D-myo-inositol 4-phosphate (1-18:3, 2-18:1) + H+ + ADP  (cell envelope)
   Genes: RHTO_02338 or RHTO_02780 or RHTO_03971

2597. PI 4-P 5-kinase (1-18:3, 2-18:1), cell envelope (t_0683)
   1-phosphatidyl-1D-myo-inositol 4-phosphate (1-18:3, 2-18:1) + ATP => 1-phosphatidyl-1D-myo-inositol 4,5-bisphosphate (1-18:3, 2-18:1) + H+ + ADP  (cell envelope)
   Genes: RHTO_00646

2598. PI 4,5-P2 phosphatase (1-18:3, 2-18:1), cell envelope (t_0976)
   1-phosphatidyl-1D-myo-inositol 4,5-bisphosphate (1-18:3, 2-18:1) + H2O => 1-phosphatidyl-1D-myo-inositol 4-phosphate (1-18:3, 2-18:1) + phosphate  (cell envelope)
   Genes: RHTO_02964

2599. PI 4-P phosphatase (1-18:3, 2-18:1), cell envelope (t_0913)
   1-phosphatidyl-1D-myo-inositol 4-phosphate (1-18:3, 2-18:1) + H2O => 1-phosphatidyl-1D-myo-inositol (1-18:3, 2-18:1) + phosphate  (cell envelope)
   Genes: RHTO_02964

2600. PI phospholipase B (1-18:3, 2-18:1), cell envelope (t_0839)
   1-phosphatidyl-1D-myo-inositol (1-18:3, 2-18:1) + H2O => 1-acylglycerophosphoinositol (18:3) + H+ + oleate  (cell envelope)
   Genes: RHTO_04785

2601. LPI phospholipase B (18:3), cell envelope (t_0848)
   1-acylglycerophosphoinositol (18:3) + H2O => linolenate + sn-glycero-3-phosphoinositol + H+  (cell envelope)
   Genes: RHTO_04785

2602. 1-phosphatidyl-1D-myo-inositol (1-18:3, 2-18:1) transport, ER membrane-cell envelope (t_1344)
   1-phosphatidyl-1D-myo-inositol (1-18:3, 2-18:1) [endoplasmic reticulum membrane] <=> 1-phosphatidyl-1D-myo-inositol (1-18:3, 2-18:1) [cell envelope]

2603. 1-phosphatidyl-1D-myo-inositol 4-phosphate (1-18:3, 2-18:1) transport, cell envelope-cytoplasm (t_1113)
   1-phosphatidyl-1D-myo-inositol 4-phosphate (1-18:3, 2-18:1) [cell envelope] <=> 1-phosphatidyl-1D-myo-inositol 4-phosphate (1-18:3, 2-18:1) [cytoplasm]

2604. PI 4-P phosphatase (1-18:3, 2-18:1), cytoplasm (t_0922)
   1-phosphatidyl-1D-myo-inositol 4-phosphate (1-18:3, 2-18:1) + H2O => 1-phosphatidyl-1D-myo-inositol (1-18:3, 2-18:1) + phosphate  (cytoplasm)
   Genes: RHTO_02964

2605. 1-phosphatidyl-1D-myo-inositol (1-18:3, 2-18:1) transport, cytoplasm-ER membrane (t_1086)
   1-phosphatidyl-1D-myo-inositol (1-18:3, 2-18:1) [cytoplasm] <=> 1-phosphatidyl-1D-myo-inositol (1-18:3, 2-18:1) [endoplasmic reticulum membrane]

2606. 1-phosphatidyl-1D-myo-inositol (1-18:3, 2-18:1) transport, ER membrane-Golgi membrane (t_1272)
   1-phosphatidyl-1D-myo-inositol (1-18:3, 2-18:1) [endoplasmic reticulum membrane] <=> 1-phosphatidyl-1D-myo-inositol (1-18:3, 2-18:1) [Golgi membrane]

2607. phosphatidylinositol 4-kinase (1-18:3, 2-18:1), Golgi membrane (t_0656)
   1-phosphatidyl-1D-myo-inositol (1-18:3, 2-18:1) + ATP => 1-phosphatidyl-1D-myo-inositol 4-phosphate (1-18:3, 2-18:1) + H+ + ADP  (Golgi membrane)
   Genes: (RHTO_04987 and RHTO_02780) or RHTO_03971

2608. PI 4-P phosphatase (1-18:3, 2-18:1), Golgi membrane (t_0940)
   1-phosphatidyl-1D-myo-inositol 4-phosphate (1-18:3, 2-18:1) + H2O => 1-phosphatidyl-1D-myo-inositol (1-18:3, 2-18:1) + phosphate  (Golgi membrane)
   Genes: RHTO_03093 or RHTO_06596

2609. 1-phosphatidyl-1D-myo-inositol (1-18:3, 2-18:1) transport, ER membrane-vacuolar membrane (t_1308)
   1-phosphatidyl-1D-myo-inositol (1-18:3, 2-18:1) [endoplasmic reticulum membrane] <=> 1-phosphatidyl-1D-myo-inositol (1-18:3, 2-18:1) [vacuolar membrane]

2610. phosphatidylinositol 4-kinase (1-18:3, 2-18:1), vacuolar membrane (t_0647)
   1-phosphatidyl-1D-myo-inositol (1-18:3, 2-18:1) + ATP => 1-phosphatidyl-1D-myo-inositol 4-phosphate (1-18:3, 2-18:1) + H+ + ADP  (vacuolar membrane)
   Genes: RHTO_02338

2611. 1-phosphatidyl-1D-myo-inositol (1-18:3, 2-18:1) transport, ER membrane-nucleus (t_1407)
   1-phosphatidyl-1D-myo-inositol (1-18:3, 2-18:1) [endoplasmic reticulum membrane] <=> 1-phosphatidyl-1D-myo-inositol (1-18:3, 2-18:1) [nucleus]

2612. phosphatidylinositol 4-kinase (1-18:3, 2-18:1), nucleus (t_0665)
   1-phosphatidyl-1D-myo-inositol (1-18:3, 2-18:1) + ATP => 1-phosphatidyl-1D-myo-inositol 4-phosphate (1-18:3, 2-18:1) + ADP + H+  (nucleus)
   Genes: RHTO_02780 or RHTO_03971

2613. PI 4-P 5-kinase (1-18:3, 2-18:1), nucleus (t_0674)
   1-phosphatidyl-1D-myo-inositol 4-phosphate (1-18:3, 2-18:1) + ATP => 1-phosphatidyl-1D-myo-inositol 4,5-bisphosphate (1-18:3, 2-18:1) + ADP + H+  (nucleus)
   Genes: RHTO_00646

2614. PI 4,5-P2 phospholipase C (1-18:3, 2-18:1), nucleus (t_0859)
   1-phosphatidyl-1D-myo-inositol 4,5-bisphosphate (1-18:3, 2-18:1) + H2O => diglyceride (1-18:3, 2-18:1) + 1D-myo-inositol 1,4,5-trisphosphate + H+  (nucleus)
   Genes: RHTO_03876

2615. 1-phosphatidyl-1D-myo-inositol 4,5-bisphosphate (1-18:3, 2-18:1) transport, nucleus-cytoplasm (t_1122)
   1-phosphatidyl-1D-myo-inositol 4,5-bisphosphate (1-18:3, 2-18:1) [nucleus] <=> 1-phosphatidyl-1D-myo-inositol 4,5-bisphosphate (1-18:3, 2-18:1) [cytoplasm]

2616. PI 4,5-P2 phospholipase C (1-18:3, 2-18:1), cytoplasm (t_0850)
   1-phosphatidyl-1D-myo-inositol 4,5-bisphosphate (1-18:3, 2-18:1) + H2O => diglyceride (1-18:3, 2-18:1) + H+ + 1D-myo-inositol 1,4,5-trisphosphate  (cytoplasm)
   Genes: RHTO_03876

2617. PI 4,5-P2 phosphatase (1-18:3, 2-18:1), cytoplasm (t_0985)
   1-phosphatidyl-1D-myo-inositol 4,5-bisphosphate (1-18:3, 2-18:1) + H2O => 1-phosphatidyl-1D-myo-inositol 4-phosphate (1-18:3, 2-18:1) + phosphate  (cytoplasm)
   Genes: RHTO_02964

2618. 1-phosphatidyl-1D-myo-inositol 4-phosphate (1-18:3, 2-18:1) SLIME rxn (t_1533)
   1-phosphatidyl-1D-myo-inositol 4-phosphate (1-18:3, 2-18:1) => 0.27843 C18:3 chain + 0.85907 1-phosphatidyl-1D-myo-inositol backbone + 0.28246 C18:1 chain  (cytoplasm)

2619. 1-phosphatidyl-1D-myo-inositol 4,5-bisphosphate (1-18:3, 2-18:1) transport, cell envelope-cytoplasm (t_1104)
   1-phosphatidyl-1D-myo-inositol 4,5-bisphosphate (1-18:3, 2-18:1) [cell envelope] <=> 1-phosphatidyl-1D-myo-inositol 4,5-bisphosphate (1-18:3, 2-18:1) [cytoplasm]

2620. 1-phosphatidyl-1D-myo-inositol 4,5-bisphosphate (1-18:3, 2-18:1) SLIME rxn (t_1506)
   1-phosphatidyl-1D-myo-inositol 4,5-bisphosphate (1-18:3, 2-18:1) => 0.27843 C18:3 chain + 0.85907 1-phosphatidyl-1D-myo-inositol backbone + 0.28246 C18:1 chain  (cytoplasm)

2621. 1-phosphatidyl-1D-myo-inositol (1-18:3, 2-18:1) SLIME rxn (t_1515)
   1-phosphatidyl-1D-myo-inositol (1-18:3, 2-18:1) => 0.27843 C18:3 chain + 0.85907 1-phosphatidyl-1D-myo-inositol backbone + 0.28246 C18:1 chain  (cytoplasm)

2622. 1-phosphatidyl-1D-myo-inositol 4-phosphate (1-18:3, 2-18:1) transport, cell envelope-ER membrane (t_1389)
   1-phosphatidyl-1D-myo-inositol 4-phosphate (1-18:3, 2-18:1) [cell envelope] <=> 1-phosphatidyl-1D-myo-inositol 4-phosphate (1-18:3, 2-18:1) [endoplasmic reticulum membrane]

2623. PI 4-P phosphatase (1-18:3, 2-18:1), ER membrane (t_0931)
   1-phosphatidyl-1D-myo-inositol 4-phosphate (1-18:3, 2-18:1) + H2O => 1-phosphatidyl-1D-myo-inositol (1-18:3, 2-18:1) + phosphate  (endoplasmic reticulum membrane)
   Genes: RHTO_03093 or RHTO_06596

2624. 1-phosphatidyl-1D-myo-inositol 4,5-bisphosphate (1-18:3, 2-18:1) transport, cell envelope-ER membrane (t_1398)
   1-phosphatidyl-1D-myo-inositol 4,5-bisphosphate (1-18:3, 2-18:1) [cell envelope] <=> 1-phosphatidyl-1D-myo-inositol 4,5-bisphosphate (1-18:3, 2-18:1) [endoplasmic reticulum membrane]

2625. phosphatidylinositol 4-kinase (1-16:0, 2-18:2), cell envelope (t_0639)
   1-phosphatidyl-1D-myo-inositol (1-16:0, 2-18:2) + ATP => 1-phosphatidyl-1D-myo-inositol 4-phosphate (1-16:0, 2-18:2) + H+ + ADP  (cell envelope)
   Genes: RHTO_02338 or RHTO_02780 or RHTO_03971

2626. PI 4-P 5-kinase (1-16:0, 2-18:2), cell envelope (t_0684)
   1-phosphatidyl-1D-myo-inositol 4-phosphate (1-16:0, 2-18:2) + ATP => 1-phosphatidyl-1D-myo-inositol 4,5-bisphosphate (1-16:0, 2-18:2) + H+ + ADP  (cell envelope)
   Genes: RHTO_00646

2627. PI 4,5-P2 phosphatase (1-16:0, 2-18:2), cell envelope (t_0977)
   1-phosphatidyl-1D-myo-inositol 4,5-bisphosphate (1-16:0, 2-18:2) + H2O => 1-phosphatidyl-1D-myo-inositol 4-phosphate (1-16:0, 2-18:2) + phosphate  (cell envelope)
   Genes: RHTO_02964

2628. PI 4-P phosphatase (1-16:0, 2-18:2), cell envelope (t_0914)
   1-phosphatidyl-1D-myo-inositol 4-phosphate (1-16:0, 2-18:2) + H2O => 1-phosphatidyl-1D-myo-inositol (1-16:0, 2-18:2) + phosphate  (cell envelope)
   Genes: RHTO_02964

2629. PI phospholipase B (1-16:0, 2-18:2), cell envelope (t_0840)
   1-phosphatidyl-1D-myo-inositol (1-16:0, 2-18:2) + H2O => linoleate + H+ + 1-acylglycerophosphoinositol (16:0)  (cell envelope)
   Genes: RHTO_04785

2630. 1-phosphatidyl-1D-myo-inositol (1-16:0, 2-18:2) transport, ER membrane-cell envelope (t_1345)
   1-phosphatidyl-1D-myo-inositol (1-16:0, 2-18:2) [endoplasmic reticulum membrane] <=> 1-phosphatidyl-1D-myo-inositol (1-16:0, 2-18:2) [cell envelope]

2631. 1-phosphatidyl-1D-myo-inositol 4-phosphate (1-16:0, 2-18:2) transport, cell envelope-cytoplasm (t_1114)
   1-phosphatidyl-1D-myo-inositol 4-phosphate (1-16:0, 2-18:2) [cell envelope] <=> 1-phosphatidyl-1D-myo-inositol 4-phosphate (1-16:0, 2-18:2) [cytoplasm]

2632. PI 4-P phosphatase (1-16:0, 2-18:2), cytoplasm (t_0923)
   1-phosphatidyl-1D-myo-inositol 4-phosphate (1-16:0, 2-18:2) + H2O => 1-phosphatidyl-1D-myo-inositol (1-16:0, 2-18:2) + phosphate  (cytoplasm)
   Genes: RHTO_02964

2633. 1-phosphatidyl-1D-myo-inositol (1-16:0, 2-18:2) transport, cytoplasm-ER membrane (t_1087)
   1-phosphatidyl-1D-myo-inositol (1-16:0, 2-18:2) [cytoplasm] <=> 1-phosphatidyl-1D-myo-inositol (1-16:0, 2-18:2) [endoplasmic reticulum membrane]

2634. 1-phosphatidyl-1D-myo-inositol (1-16:0, 2-18:2) transport, ER membrane-Golgi membrane (t_1273)
   1-phosphatidyl-1D-myo-inositol (1-16:0, 2-18:2) [endoplasmic reticulum membrane] <=> 1-phosphatidyl-1D-myo-inositol (1-16:0, 2-18:2) [Golgi membrane]

2635. phosphatidylinositol 4-kinase (1-16:0, 2-18:2), Golgi membrane (t_0657)
   1-phosphatidyl-1D-myo-inositol (1-16:0, 2-18:2) + ATP => 1-phosphatidyl-1D-myo-inositol 4-phosphate (1-16:0, 2-18:2) + H+ + ADP  (Golgi membrane)
   Genes: (RHTO_04987 and RHTO_02780) or RHTO_03971

2636. PI 4-P phosphatase (1-16:0, 2-18:2), Golgi membrane (t_0941)
   1-phosphatidyl-1D-myo-inositol 4-phosphate (1-16:0, 2-18:2) + H2O => 1-phosphatidyl-1D-myo-inositol (1-16:0, 2-18:2) + phosphate  (Golgi membrane)
   Genes: RHTO_03093 or RHTO_06596

2637. 1-phosphatidyl-1D-myo-inositol (1-16:0, 2-18:2) transport, ER membrane-vacuolar membrane (t_1309)
   1-phosphatidyl-1D-myo-inositol (1-16:0, 2-18:2) [endoplasmic reticulum membrane] <=> 1-phosphatidyl-1D-myo-inositol (1-16:0, 2-18:2) [vacuolar membrane]

2638. phosphatidylinositol 4-kinase (1-16:0, 2-18:2), vacuolar membrane (t_0648)
   1-phosphatidyl-1D-myo-inositol (1-16:0, 2-18:2) + ATP => 1-phosphatidyl-1D-myo-inositol 4-phosphate (1-16:0, 2-18:2) + H+ + ADP  (vacuolar membrane)
   Genes: RHTO_02338

2639. 1-phosphatidyl-1D-myo-inositol (1-16:0, 2-18:2) transport, ER membrane-nucleus (t_1408)
   1-phosphatidyl-1D-myo-inositol (1-16:0, 2-18:2) [endoplasmic reticulum membrane] <=> 1-phosphatidyl-1D-myo-inositol (1-16:0, 2-18:2) [nucleus]

2640. phosphatidylinositol 4-kinase (1-16:0, 2-18:2), nucleus (t_0666)
   1-phosphatidyl-1D-myo-inositol (1-16:0, 2-18:2) + ATP => 1-phosphatidyl-1D-myo-inositol 4-phosphate (1-16:0, 2-18:2) + ADP + H+  (nucleus)
   Genes: RHTO_02780 or RHTO_03971

2641. PI 4-P 5-kinase (1-16:0, 2-18:2), nucleus (t_0675)
   1-phosphatidyl-1D-myo-inositol 4-phosphate (1-16:0, 2-18:2) + ATP => 1-phosphatidyl-1D-myo-inositol 4,5-bisphosphate (1-16:0, 2-18:2) + ADP + H+  (nucleus)
   Genes: RHTO_00646

2642. PI 4,5-P2 phospholipase C (1-16:0, 2-18:2), nucleus (t_0860)
   1-phosphatidyl-1D-myo-inositol 4,5-bisphosphate (1-16:0, 2-18:2) + H2O => diglyceride (1-16:0, 2-18:2) + 1D-myo-inositol 1,4,5-trisphosphate + H+  (nucleus)
   Genes: RHTO_03876

2643. 1-phosphatidyl-1D-myo-inositol 4,5-bisphosphate (1-16:0, 2-18:2) transport, nucleus-cytoplasm (t_1123)
   1-phosphatidyl-1D-myo-inositol 4,5-bisphosphate (1-16:0, 2-18:2) [nucleus] <=> 1-phosphatidyl-1D-myo-inositol 4,5-bisphosphate (1-16:0, 2-18:2) [cytoplasm]

2644. PI 4,5-P2 phospholipase C (1-16:0, 2-18:2), cytoplasm (t_0851)
   1-phosphatidyl-1D-myo-inositol 4,5-bisphosphate (1-16:0, 2-18:2) + H2O => diglyceride (1-16:0, 2-18:2) + H+ + 1D-myo-inositol 1,4,5-trisphosphate  (cytoplasm)
   Genes: RHTO_03876

2645. PI 4,5-P2 phosphatase (1-16:0, 2-18:2), cytoplasm (t_0986)
   1-phosphatidyl-1D-myo-inositol 4,5-bisphosphate (1-16:0, 2-18:2) + H2O => 1-phosphatidyl-1D-myo-inositol 4-phosphate (1-16:0, 2-18:2) + phosphate  (cytoplasm)
   Genes: RHTO_02964

2646. 1-phosphatidyl-1D-myo-inositol 4-phosphate (1-16:0, 2-18:2) SLIME rxn (t_1527)
   1-phosphatidyl-1D-myo-inositol 4-phosphate (1-16:0, 2-18:2) => 0.28044 C18:2 chain + 0.83504 1-phosphatidyl-1D-myo-inositol backbone + 0.25642 C16:0 chain  (cytoplasm)

2647. 1-phosphatidyl-1D-myo-inositol 4,5-bisphosphate (1-16:0, 2-18:2) transport, cell envelope-cytoplasm (t_1105)
   1-phosphatidyl-1D-myo-inositol 4,5-bisphosphate (1-16:0, 2-18:2) [cell envelope] <=> 1-phosphatidyl-1D-myo-inositol 4,5-bisphosphate (1-16:0, 2-18:2) [cytoplasm]

2648. 1-phosphatidyl-1D-myo-inositol 4,5-bisphosphate (1-16:0, 2-18:2) SLIME rxn (t_1500)
   1-phosphatidyl-1D-myo-inositol 4,5-bisphosphate (1-16:0, 2-18:2) => 0.28044 C18:2 chain + 0.83504 1-phosphatidyl-1D-myo-inositol backbone + 0.25642 C16:0 chain  (cytoplasm)

2649. 1-phosphatidyl-1D-myo-inositol (1-16:0, 2-18:2) SLIME rxn (t_1509)
   1-phosphatidyl-1D-myo-inositol (1-16:0, 2-18:2) => 0.28044 C18:2 chain + 0.83504 1-phosphatidyl-1D-myo-inositol backbone + 0.25642 C16:0 chain  (cytoplasm)

2650. 1-phosphatidyl-1D-myo-inositol 4-phosphate (1-16:0, 2-18:2) transport, cell envelope-ER membrane (t_1390)
   1-phosphatidyl-1D-myo-inositol 4-phosphate (1-16:0, 2-18:2) [cell envelope] <=> 1-phosphatidyl-1D-myo-inositol 4-phosphate (1-16:0, 2-18:2) [endoplasmic reticulum membrane]

2651. PI 4-P phosphatase (1-16:0, 2-18:2), ER membrane (t_0932)
   1-phosphatidyl-1D-myo-inositol 4-phosphate (1-16:0, 2-18:2) + H2O => 1-phosphatidyl-1D-myo-inositol (1-16:0, 2-18:2) + phosphate  (endoplasmic reticulum membrane)
   Genes: RHTO_03093 or RHTO_06596

2652. 1-phosphatidyl-1D-myo-inositol 4,5-bisphosphate (1-16:0, 2-18:2) transport, cell envelope-ER membrane (t_1399)
   1-phosphatidyl-1D-myo-inositol 4,5-bisphosphate (1-16:0, 2-18:2) [cell envelope] <=> 1-phosphatidyl-1D-myo-inositol 4,5-bisphosphate (1-16:0, 2-18:2) [endoplasmic reticulum membrane]

2653. phosphatidylinositol 4-kinase (1-18:0, 2-18:2), cell envelope (t_0640)
   1-phosphatidyl-1D-myo-inositol (1-18:0, 2-18:2) + ATP => 1-phosphatidyl-1D-myo-inositol 4-phosphate (1-18:0, 2-18:2) + H+ + ADP  (cell envelope)
   Genes: RHTO_02338 or RHTO_02780 or RHTO_03971

2654. PI 4-P 5-kinase (1-18:0, 2-18:2), cell envelope (t_0685)
   1-phosphatidyl-1D-myo-inositol 4-phosphate (1-18:0, 2-18:2) + ATP => 1-phosphatidyl-1D-myo-inositol 4,5-bisphosphate (1-18:0, 2-18:2) + H+ + ADP  (cell envelope)
   Genes: RHTO_00646

2655. PI 4,5-P2 phosphatase (1-18:0, 2-18:2), cell envelope (t_0978)
   1-phosphatidyl-1D-myo-inositol 4,5-bisphosphate (1-18:0, 2-18:2) + H2O => 1-phosphatidyl-1D-myo-inositol 4-phosphate (1-18:0, 2-18:2) + phosphate  (cell envelope)
   Genes: RHTO_02964

2656. PI 4-P phosphatase (1-18:0, 2-18:2), cell envelope (t_0915)
   1-phosphatidyl-1D-myo-inositol 4-phosphate (1-18:0, 2-18:2) + H2O => 1-phosphatidyl-1D-myo-inositol (1-18:0, 2-18:2) + phosphate  (cell envelope)
   Genes: RHTO_02964

2657. PI phospholipase B (1-18:0, 2-18:2), cell envelope (t_0841)
   1-phosphatidyl-1D-myo-inositol (1-18:0, 2-18:2) + H2O => linoleate + H+ + 1-acylglycerophosphoinositol (18:0)  (cell envelope)
   Genes: RHTO_04785

2658. 1-phosphatidyl-1D-myo-inositol (1-18:0, 2-18:2) transport, ER membrane-cell envelope (t_1346)
   1-phosphatidyl-1D-myo-inositol (1-18:0, 2-18:2) [endoplasmic reticulum membrane] <=> 1-phosphatidyl-1D-myo-inositol (1-18:0, 2-18:2) [cell envelope]

2659. 1-phosphatidyl-1D-myo-inositol 4-phosphate (1-18:0, 2-18:2) transport, cell envelope-cytoplasm (t_1115)
   1-phosphatidyl-1D-myo-inositol 4-phosphate (1-18:0, 2-18:2) [cell envelope] <=> 1-phosphatidyl-1D-myo-inositol 4-phosphate (1-18:0, 2-18:2) [cytoplasm]

2660. PI 4-P phosphatase (1-18:0, 2-18:2), cytoplasm (t_0924)
   1-phosphatidyl-1D-myo-inositol 4-phosphate (1-18:0, 2-18:2) + H2O => 1-phosphatidyl-1D-myo-inositol (1-18:0, 2-18:2) + phosphate  (cytoplasm)
   Genes: RHTO_02964

2661. 1-phosphatidyl-1D-myo-inositol (1-18:0, 2-18:2) transport, cytoplasm-ER membrane (t_1088)
   1-phosphatidyl-1D-myo-inositol (1-18:0, 2-18:2) [cytoplasm] <=> 1-phosphatidyl-1D-myo-inositol (1-18:0, 2-18:2) [endoplasmic reticulum membrane]

2662. 1-phosphatidyl-1D-myo-inositol (1-18:0, 2-18:2) transport, ER membrane-Golgi membrane (t_1274)
   1-phosphatidyl-1D-myo-inositol (1-18:0, 2-18:2) [endoplasmic reticulum membrane] <=> 1-phosphatidyl-1D-myo-inositol (1-18:0, 2-18:2) [Golgi membrane]

2663. phosphatidylinositol 4-kinase (1-18:0, 2-18:2), Golgi membrane (t_0658)
   1-phosphatidyl-1D-myo-inositol (1-18:0, 2-18:2) + ATP => 1-phosphatidyl-1D-myo-inositol 4-phosphate (1-18:0, 2-18:2) + H+ + ADP  (Golgi membrane)
   Genes: (RHTO_04987 and RHTO_02780) or RHTO_03971

2664. PI 4-P phosphatase (1-18:0, 2-18:2), Golgi membrane (t_0942)
   1-phosphatidyl-1D-myo-inositol 4-phosphate (1-18:0, 2-18:2) + H2O => 1-phosphatidyl-1D-myo-inositol (1-18:0, 2-18:2) + phosphate  (Golgi membrane)
   Genes: RHTO_03093 or RHTO_06596

2665. 1-phosphatidyl-1D-myo-inositol (1-18:0, 2-18:2) transport, ER membrane-vacuolar membrane (t_1310)
   1-phosphatidyl-1D-myo-inositol (1-18:0, 2-18:2) [endoplasmic reticulum membrane] <=> 1-phosphatidyl-1D-myo-inositol (1-18:0, 2-18:2) [vacuolar membrane]

2666. phosphatidylinositol 4-kinase (1-18:0, 2-18:2), vacuolar membrane (t_0649)
   1-phosphatidyl-1D-myo-inositol (1-18:0, 2-18:2) + ATP => 1-phosphatidyl-1D-myo-inositol 4-phosphate (1-18:0, 2-18:2) + H+ + ADP  (vacuolar membrane)
   Genes: RHTO_02338

2667. 1-phosphatidyl-1D-myo-inositol (1-18:0, 2-18:2) transport, ER membrane-nucleus (t_1409)
   1-phosphatidyl-1D-myo-inositol (1-18:0, 2-18:2) [endoplasmic reticulum membrane] <=> 1-phosphatidyl-1D-myo-inositol (1-18:0, 2-18:2) [nucleus]

2668. phosphatidylinositol 4-kinase (1-18:0, 2-18:2), nucleus (t_0667)
   1-phosphatidyl-1D-myo-inositol (1-18:0, 2-18:2) + ATP => 1-phosphatidyl-1D-myo-inositol 4-phosphate (1-18:0, 2-18:2) + ADP + H+  (nucleus)
   Genes: RHTO_02780 or RHTO_03971

2669. PI 4-P 5-kinase (1-18:0, 2-18:2), nucleus (t_0676)
   1-phosphatidyl-1D-myo-inositol 4-phosphate (1-18:0, 2-18:2) + ATP => 1-phosphatidyl-1D-myo-inositol 4,5-bisphosphate (1-18:0, 2-18:2) + ADP + H+  (nucleus)
   Genes: RHTO_00646

2670. PI 4,5-P2 phospholipase C (1-18:0, 2-18:2), nucleus (t_0861)
   1-phosphatidyl-1D-myo-inositol 4,5-bisphosphate (1-18:0, 2-18:2) + H2O => diglyceride (1-18:0, 2-18:2) + 1D-myo-inositol 1,4,5-trisphosphate + H+  (nucleus)
   Genes: RHTO_03876